Curated chemical-gene interactions, Comparative Toxicogenomics Database
Organism: Rattus norvegicus

Interactions in context:
- Vitamin K 2 inhibits the reaction [[Warfarin co-treated with the compound] results in decreased phosphorylation of AKT1 protein] (PMID 27212383)
- [Warfarin co-treated with the compound] results in decreased phosphorylation of AKT1 protein (PMID 27212383)
- Vitamin K 2 inhibits the reaction [[Warfarin co-treated with the compound] results in decreased expression of AXL protein] (PMID 27212383)
- [Warfarin co-treated with the compound] results in decreased expression of AXL protein (PMID 27212383)
- Vitamin K 2 inhibits the reaction [[Warfarin co-treated with the compound] results in decreased expression of BCL2 protein] (PMID 27212383)
- [Warfarin co-treated with the compound] results in decreased expression of BCL2 protein (PMID 27212383)
- Losartan affects the reaction [[Warfarin co-treated with the compound] affects the expression of BMP2 mRNA] (PMID 27412937)
- Losartan affects the reaction [[Warfarin co-treated with the compound] affects the expression of BMP2 protein] (PMID 27412937)
- [Warfarin co-treated with the compound] affects the expression of BMP2 mRNA (PMID 27412937)
- [Warfarin co-treated with the compound] affects the expression of BMP2 protein (PMID 27412937)
- the compound affects the reaction [Ethylene Glycol affects the expression of CCL2 mRNA] (PMID 31639794)
- Vitamin K 2 inhibits the reaction [[Warfarin co-treated with the compound] results in decreased expression of GAS6 protein] (PMID 27212383)
- [Warfarin co-treated with the compound] results in decreased expression of GAS6 protein (PMID 27212383)
- the compound inhibits the reaction [Lipopolysaccharides results in increased expression of IL6 mRNA] (PMID 16636460)
- [the compound co-treated with Ethylene Glycol] results in increased expression of MGP protein (PMID 31639794)
- the compound results in increased expression of and results in increased secretion of MGP protein modified form (PMID 21705322)
- Warfarin inhibits the reaction [the compound results in increased expression of and results in increased secretion of MGP protein modified form] (PMID 21705322)
- Losartan affects the reaction [[Warfarin co-treated with the compound] affects the expression of RUNX2 mRNA] (PMID 27412937)
- Losartan affects the reaction [[Warfarin co-treated with the compound] affects the expression of RUNX2 protein] (PMID 27412937)
- [Warfarin co-treated with the compound] affects the expression of RUNX2 mRNA (PMID 27412937)
- [Warfarin co-treated with the compound] affects the expression of RUNX2 protein (PMID 27412937)

Effects on cell and tissue processes:
- Vitamin K 2 inhibits the reaction [[Warfarin co-treated with the compound] results in increased alkaline phosphatase activity], in Serum (PMID 27212383)
- [Warfarin co-treated with the compound] results in increased alkaline phosphatase activity, in Serum (PMID 27212383)
- Vitamin K 2 inhibits the reaction [[Warfarin co-treated with the compound] results in increased apoptotic process], in Aorta, Abdominal (PMID 27212383)
- [Warfarin co-treated with the compound] results in increased apoptotic process, in Aorta, Abdominal (PMID 27212383)
- the compound results in increased blood coagulation, in Blood (PMID 27212383)
- the compound inhibits the reaction [Ethylene Glycol affects monoatomic ion homeostasis], in Kidney (PMID 31639794)
- darusentan inhibits the reaction [[the compound co-treated with Warfarin] results in increased regulation of blood pressure], in Cardiovascular System (PMID 12172322)
- Hydrochlorothiazide inhibits the reaction [[the compound co-treated with Warfarin] results in increased regulation of blood pressure], in Cardiovascular System (PMID 12172322)
- Irbesartan inhibits the reaction [[the compound co-treated with Warfarin] results in increased regulation of blood pressure], in Cardiovascular System (PMID 12172322)
- [the compound co-treated with Warfarin] results in increased regulation of blood pressure, in Cardiovascular System (PMID 12172322)
- the compound results in decreased response to anticoagulant, in Plasma (PMID 25747538)
- [the compound results in decreased response to anticoagulant] which results in decreased susceptibility to Warfarin, in Plasma (PMID 25747538)

Compound: Vitamin K 1 (MeSH D010837)
